Organism: Pseudomonas aeruginosa PAO1
Location: Cytoplasm
General function: Involved in nucleotide binding
Specific function: ATP + L-phenylalanine + tRNA(Phe) = AMP + diphosphate + L-phenylalanyl-tRNA(Phe)

## Reactions
Adenosine triphosphate + L-Phenylalanine + tRNA(Phe) <=> Adenosine monophosphate + L-Phenylalanyl-tRNA(Phe) + Pyrophosphate
L-Phenylalanine + Adenosine triphosphate + Hydrogen ion + tRNA(Phe) => Adenosine monophosphate + Pyrophosphate + L-phenylalanyl-tRNA(Phe)
a tRNAphe + L-phenylalanine + ATP + H+ => an L-phenylalanyl-[tRNAphe] + AMP + diphosphate

## Metabolites
Adenosine monophosphate; Adenosine triphosphate; Hydrogen ion; L-Phenylalanine; Pyrophosphate

## Gene Ontology
Component: cell part; cytoplasm; intracellular part
Function: adenyl nucleotide binding; adenyl ribonucleotide binding; aminoacyl-tRNA ligase activity; ATP binding; binding; catalytic activity; ligase activity; ligase activity, forming aminoacyl-tRNA and related compounds; ligase activity, forming carbon-oxygen bonds; nucleic acid binding; nucleoside binding; nucleotide binding; phenylalanine-tRNA ligase activity; purine nucleoside binding; RNA binding; tRNA binding
Process: biosynthetic process; cellular macromolecule biosynthetic process; cellular macromolecule metabolic process; macromolecule biosynthetic process; macromolecule metabolic process; metabolic process; ncRNA metabolic process; phenylalanyl-tRNA aminoacylation; RNA metabolic process; translation; tRNA aminoacylation; tRNA aminoacylation for protein translation; tRNA metabolic process

Protein: Phenylalanyl-tRNA synthetase alpha chain (pheS, PA2740); also called Phenylalanine--tRNA ligase alpha chain, PheRS